CTP biosynthesis via de novo pathway in Prochlorococcus marinus (strain AS9601)

Class: Pyrimidine metabolism

Sub-pathway: UDP from UMP (UMPK route)
Step 1 of 1: Uridylate kinase, gene pyrH (A9601_05781), UniProt A2BQ03, EC 2.7.4.22
  UMP + ATP = UDP + ADP [RHEA:24400]
  Regulation: Inhibited by UTP.
  Location: Cytoplasm
  Evidence for the pathway: by sequence model

Sub-pathway: CTP from UDP
Step 2 of 2: CTP synthase, gene pyrG (A9601_18991), UniProt A2BTS1, EC 6.3.4.2
  UTP + L-glutamine + ATP + H2O = CTP + L-glutamate + ADP + phosphate + 2 H(+) [RHEA:26426]
  L-glutamine + H2O = L-glutamate + NH4(+) [RHEA:15889]
  UTP + NH4(+) + ATP = CTP + ADP + phosphate + 2 H(+) [RHEA:16597]
  Regulation: Allosterically activated by GTP, when glutamine is the substrate; GTP has no effect on the reaction when ammonia is the substrate. The allosteric effector GTP functions by stabilizing the protein conformation that binds the tetrahedral intermediate(s) formed during glutamine hydrolysis. Inhibited by the product CTP, via allosteric rather than competitive inhibition.
  Evidence for the pathway: by sequence model
